OCM
Organism: Homo sapiens
Identifier: P0CE72
Protein name: Oncomodulin-1

Regulation collected from pathway and interaction resources:
Binding partners, no direction known: CKMT1B [HuRI, IntAct; PMID 32296183]

Intercellular roles and location: intracellular